Ndufb11b (MGI:MGI:1913596)
Organism: Mus musculus
Type: Gene Ontology causal activity model

Annotated activities:
- Ndufb11b has no recorded molecular function [no data found: GO_REF:0000015]
Other statements:
- Ndufb11b (located in mitochondrion) [high throughput direct assay: PMID 18614015]